Pathway: pyridoxine 5'-phosphate biosynthesis
Organism: Xylella fastidiosa (strain M23)

Class: Cofactor biosynthesis

Sub-pathway: pyridoxine 5'-phosphate from D-erythrose 4-phosphate
Step 5 of 5: Pyridoxine 5'-phosphate synthase, gene pdxJ (XfasM23_0038), UniProt B2I669, EC 2.6.99.2
  3-amino-2-oxopropyl phosphate + 1-deoxy-D-xylulose 5-phosphate = pyridoxine 5'-phosphate + phosphate + 2 H2O + H(+) [RHEA:15265]
  Location: Cytoplasm
  Evidence for the pathway: by sequence model
